# 11beta,16alpha,17alpha,21-Tetrahydroxy-9alpha-fluoropregn-4-ene-3,20-dione 16,17-acetonide
KEGG compound C14664

[Properties]
- Formula: C24H33FO6
- Exact mass: 436.2261
- Mol weight: 436.51

[Cross-references]
- CAS: 1524-86-3
- PubChem: 17395663
- ChEBI: 34509
- J-GLOBAL: J206.734J
